(S)-3-Hydroxyhexadecanoyl-CoA
KEGG compound C05258

[Properties]
  Formula: C37H66N7O18P3S
  Exact mass: 1021.3398
  Mol weight: 1021.94

[Reactions]
  (S)-3-Hydroxyhexadecanoyl-CoA + NAD+ <=> 3-Oxopalmitoyl-CoA + NADH + H+ (R04737, EC 1.1.1.211, 1.1.1.35)
  (S)-3-Hydroxyhexadecanoyl-CoA <=> trans-Hexadec-2-enoyl-CoA + H2O (R04738, EC 4.2.1.17, 4.2.1.74)

[Pathways]
  Fatty acid elongation (map00062)
  Fatty acid degradation (map00071)
  Metabolic pathways (map01100)
  Fatty acid metabolism (map01212)

[Modules]
  Fatty acid elongation in mitochondria (M00085)
  beta-Oxidation (M00087)

[Classification]
  Lipids > FA  Fatty acyls > FA07 Fatty esters > FA0705 Fatty acyl CoAs

[Cross-references]
  PubChem: 7645
  LIPIDMAPS: LMFA07050161
  NIKKAJI: J2.755.077K
